a C2-C8-saturated long-chain fatty acyl-[ACP] + reduced [flavodoxin] + O2 = a (7S)-7-hydroxy-C2-C8-saturated long-chain fatty acyl-[ACP] + oxidized [flavodoxin] + H2O + H(+)
Rhea reaction RHEA:52972

Participants:
- a C2-C8-saturated long-chain fatty acyl-[ACP]: GENERIC:13382; reactive part O-(S-[C2-C8-saturated long-chain fatty acyl]pantetheine-4'-phosphoryl)-L-serine residue (CHEBI:136878)
- reduced [flavodoxin]: GENERIC:10622; reactive part FMNH2 (CHEBI:57618)
- O2 [dioxygen]: CHEBI:15379; formula O2, charge 0; SMILES O=O
- a (7S)-7-hydroxy-C2-C8-saturated long-chain fatty acyl-[ACP]: GENERIC:13418; reactive part an O-(S-[(7S)-hydroxy-C2-C8-saturated long-chain fatty acyl]pantetheine-4'-phosphoryl)-L-serine residue (CHEBI:136907)
- oxidized [flavodoxin]: GENERIC:10623; reactive part FMN (CHEBI:58210)
- H2O [water]: CHEBI:15377; formula H2O, charge 0; SMILES O
- H(+) [hydron]: CHEBI:15378; formula H, charge 1; SMILES [H+]
Reaction SMILES (left to right): *CCCCCCCC(=O)SCCNC(=O)CCNC(=O)[C@H](O)C(C)(C)COP(=O)([O-])OC[C@H](N*)C(*)=O.CC1=C(C)C=C2C(=C1)NC1=C(NC(=O)NC1=O)N2C[C@H](O)[C@H](O)[C@H](O)COP(=O)([O-])[O-].O=O>>*C[C@@H](O)CCCCCC(=O)SCCNC(=O)CCNC(=O)[C@H](O)C(C)(C)COP(=O)([O-])OC[C@H](N*)C(*)=O.CC1=C(C)C=C2C(=C1)/N=C1/C(=O)[N-]C(=O)N=C1N2C[C@H](O)[C@H](O)[C@H](O)COP(=O)([O-])[O-].[H]O[H].[H+]
Status: approved, chemically balanced.
Cross-references: MetaCyc RXN-13835; KEGG R10123
Comment: RHEA:52972 part of RHEA:52852

Literature: PMID:11368323
